1-deoxy-D-xylulose 5-phosphate biosynthesis in Shigella boydii serotype 4 (strain Sb227)

Class: Metabolic intermediate biosynthesis

Sub-pathway: 1-deoxy-D-xylulose 5-phosphate from D-glyceraldehyde 3-phosphate and pyruvate
Step 1 of 1: 1-deoxy-D-xylulose-5-phosphate synthase, gene dxs (SBO_0314), UniProt Q325I1, EC 2.2.1.7
  D-glyceraldehyde 3-phosphate + pyruvate + H(+) = 1-deoxy-D-xylulose 5-phosphate + CO2 [RHEA:12605]
  Cofactors: Mg(2+), thiamine diphosphate
  Function: Catalyzes the acyloin condensation reaction between C atoms 2 and 3 of pyruvate and glyceraldehyde 3-phosphate to yield 1-deoxy-D-xylulose-5-phosphate (DXP).
  Evidence for the pathway: by sequence model
